Organism: Salmonella arizonae (strain ATCC BAA-731 / CDC346-86 / RSK2980)

Member: 4-hydroxybenzoate octaprenyltransferase, gene ubiA (SARI_03444), UniProt A9MH90, EC 2.5.1.39
  all-trans-octaprenyl diphosphate + 4-hydroxybenzoate = 4-hydroxy-3-(all-trans-octaprenyl)benzoate + diphosphate [RHEA:27782]
  Cofactors: Mg(2+)
  Location: Cell inner membrane; Multi-pass membrane protein
  Function: Catalyzes the prenylation of para-hydroxybenzoate (PHB) with an all-trans polyprenyl group. Mediates the second step in the final reaction sequence of ubiquinone-8 (UQ-8) biosynthesis, which is the condensation of the polyisoprenoid side chain with PHB, generating the first membrane-bound Q intermediate 3-octaprenyl-4-hydroxybenzoate.
  Evidence for the pathway: by sequence model
Member: Chorismate pyruvate-lyase, gene ubiC (SARI_03445), UniProt A9MH91, EC 4.1.3.40
  chorismate = 4-hydroxybenzoate + pyruvate [RHEA:16505]
  Location: Cytoplasm
  Function: Removes the pyruvyl group from chorismate, with concomitant aromatization of the ring, to provide 4-hydroxybenzoate (4HB) for the ubiquinone pathway.
  Evidence for the pathway: by sequence model
Member: 3-octaprenyl-4-hydroxybenzoate carboxy-lyase, gene ubiD (SARI_03679), UniProt A9MIX5, EC 4.1.1.98
  a 4-hydroxy-3-(all-trans-polyprenyl)benzoate + H(+) = a 2-(all-trans-polyprenyl)phenol + CO2 [RHEA:41680]
  Cofactors: prenylated FMN, Mn(2+)
  Location: Cell membrane; Peripheral membrane protein
  Evidence for the pathway: by sequence model
Member: Ubiquinone/menaquinone biosynthesis C-methyltransferase UbiE, gene ubiE (SARI_03687), UniProt A9MIY3, EC 2.1.1.163, 2.1.1.201
  a 2-demethylmenaquinol + S-adenosyl-L-methionine = a menaquinol + S-adenosyl-L-homocysteine + H(+) [RHEA:42640]
  a 2-methoxy-6-(all-trans-polyprenyl)benzene-1,4-diol + S-adenosyl-L-methionine = a 5-methoxy-2-methyl-3-(all-trans-polyprenyl)benzene-1,4-diol + S-adenosyl-L-homocysteine + H(+) [RHEA:28286]
  Evidence for the pathway: by sequence model
Member: Ubiquinone biosynthesis O-methyltransferase, gene ubiG (SARI_00616), UniProt A9MJY3, EC 2.1.1.222, 2.1.1.64
  a 3-demethylubiquinol + S-adenosyl-L-methionine = a ubiquinol + S-adenosyl-L-homocysteine + H(+) [RHEA:44380]
  a 3-(all-trans-polyprenyl)benzene-1,2-diol + S-adenosyl-L-methionine = a 2-methoxy-6-(all-trans-polyprenyl)phenol + S-adenosyl-L-homocysteine + H(+) [RHEA:31411]
  Evidence for the pathway: by sequence model

Pathway: ubiquinone biosynthesis (cofactor biosynthesis) in Salmonella arizonae (strain ATCC BAA-731 / CDC346-86 / RSK2980).
